Organism: Homo sapiens
Source: DisGeNet, disease

Members (6):
ABCB4, BCL2L11, HIF1A, MST1, NOS2, UBASH3A

Category: Cholangitis, Sclerosing